3,20-Dimethyl-1,2,21,22-tetradehydro-2,3,20,21-tetrahydrobotryococcene
KEGG compound C20435

Properties:
Formula: C32H54
Exact mass: 438.4226
Mol weight: 438.77

Reactions:
S-Adenosyl-L-methionine + 3-Methyl-1,2-didehydro-2,3-dihydrobotryococcene <=> S-Adenosyl-L-homocysteine + 3,20-Dimethyl-1,2,21,22-tetradehydro-2,3,20,21-tetrahydrobotryococcene (R10196, EC 2.1.1.263)
S-Adenosyl-L-methionine + 20-Methyl-21,22-didehydro-20,21-dihydrobotryococcene <=> S-Adenosyl-L-homocysteine + 3,20-Dimethyl-1,2,21,22-tetradehydro-2,3,20,21-tetrahydrobotryococcene (R10198, EC 2.1.1.263)
2 S-Adenosyl-L-methionine + C30 Botryococcene <=> 2 S-Adenosyl-L-homocysteine + 3,20-Dimethyl-1,2,21,22-tetradehydro-2,3,20,21-tetrahydrobotryococcene (R10199, EC 2.1.1.263)

Classification:
Lipids > PR  Prenol lipids > PR01 Isoprenoids > PR0106 C30 isoprenoids (triterpenes) > PR010603 Botryococcene triterpenoids

Cross-references:
PubChem: 163312172
